Ortholog: reticulon-4 receptor
KEGG ortholog K16659
Symbol: RTN4R, NGR

Diseases:
Schizophrenia (H01649)

Functional classification:
KEGG Orthology (KO) > Brite Hierarchies > Protein families: signaling and cellular processes > Glycosylphosphatidylinositol (GPI)-anchored proteins
Glycosylphosphatidylinositol (GPI)-anchored proteins > Receptors

Genes in model organisms:
Homo sapiens (human): RTN4R
Mus musculus (house mouse): Rtn4r
Rattus norvegicus (rat): Rtn4r
Danio rerio (zebrafish): rtn4r

References:
Fournier AE et al. Identification of a receptor mediating Nogo-66 inhibition of axonal regeneration. Nature 409:341-6 (2001) doi:10.1038/35053072
Borrie SC et al. The Nogo-66 receptor family in the intact and diseased CNS. Cell Tissue Res 349:105-17 (2012) doi:10.1007/s00441-012-1332-9
